L-histidine biosynthesis in Xanthomonas campestris pv. campestris (strain ATCC 33913 / DSM 3586 / NCPPB 528 / LMG 568 / P 25)

Class: Amino-acid biosynthesis

Sub-pathway: L-histidine from 5-phospho-alpha-D-ribose 1-diphosphate
Step 1 of 9: ATP phosphoribosyltransferase, gene hisG (XCC1808), UniProt Q8P9P3, EC 2.4.2.17
  1-(5-phospho-beta-D-ribosyl)-ATP + diphosphate = 5-phospho-alpha-D-ribose 1-diphosphate + ATP [RHEA:18473]
  Cofactors: Mg(2+)
  Regulation: Feedback inhibited by histidine.
  Location: Cytoplasm
  Function: Catalyzes the condensation of ATP and 5-phosphoribose 1-diphosphate to form N'-(5'-phosphoribosyl)-ATP (PR-ATP). Has a crucial role in the pathway because the rate of histidine biosynthesis seems to be controlled primarily by regulation of HisG enzymatic activity.
  Evidence for the pathway: by sequence model
Step 2 of 9: Histidine biosynthesis bifunctional protein HisIE, gene hisI (XCC1815), UniProt Q8P9N8, EC 3.5.4.19, 3.6.1.31
  1-(5-phospho-beta-D-ribosyl)-ATP + H2O = 1-(5-phospho-beta-D-ribosyl)-5'-AMP + diphosphate + H(+) [RHEA:22828]
  1-(5-phospho-beta-D-ribosyl)-5'-AMP + H2O = 1-(5-phospho-beta-D-ribosyl)-5-[(5-phospho-beta-D-ribosylamino)methylideneamino]imidazole-4-carboxamide [RHEA:20049]
  Location: Cytoplasm
  Evidence for the pathway: by sequence model
Step 3 of 9: Histidine biosynthesis bifunctional protein HisIE, gene hisI (XCC1815), UniProt Q8P9N8, EC 3.5.4.19, 3.6.1.31
  1-(5-phospho-beta-D-ribosyl)-ATP + H2O = 1-(5-phospho-beta-D-ribosyl)-5'-AMP + diphosphate + H(+) [RHEA:22828]
  1-(5-phospho-beta-D-ribosyl)-5'-AMP + H2O = 1-(5-phospho-beta-D-ribosyl)-5-[(5-phospho-beta-D-ribosylamino)methylideneamino]imidazole-4-carboxamide [RHEA:20049]
  Location: Cytoplasm
  Evidence for the pathway: by sequence model
Step 4 of 9: 1-(5-phosphoribosyl)-5-[(5-phosphoribosylamino)methylideneamino] imidazole-4-carboxamide isomerase, gene hisA (XCC1813), UniProt Q8P9P0, EC 5.3.1.16
  1-(5-phospho-beta-D-ribosyl)-5-[(5-phospho-beta-D-ribosylamino)methylideneamino]imidazole-4-carboxamide = 5-[(5-phospho-1-deoxy-D-ribulos-1-ylimino)methylamino]-1-(5-phospho-beta-D-ribosyl)imidazole-4-carboxamide [RHEA:15469]
  Location: Cytoplasm
  Evidence for the pathway: by sequence model
Step 5 of 9: Imidazole glycerol phosphate synthase subunit HisF, gene hisF (XCC1814), UniProt Q8P9N9, EC 4.3.2.10
  5-[(5-phospho-1-deoxy-D-ribulos-1-ylimino)methylamino]-1-(5-phospho-beta-D-ribosyl)imidazole-4-carboxamide + L-glutamine = D-erythro-1-(imidazol-4-yl)glycerol 3-phosphate + 5-amino-1-(5-phospho-beta-D-ribosyl)imidazole-4-carboxamide + L-glutamate + H(+) [RHEA:24793]
  Location: Cytoplasm
  Function: IGPS catalyzes the conversion of PRFAR and glutamine to IGP, AICAR and glutamate. The HisF subunit catalyzes the cyclization activity that produces IGP and AICAR from PRFAR using the ammonia provided by the HisH subunit.
  Evidence for the pathway: by sequence model
Step 5 of 9: Imidazole glycerol phosphate synthase subunit HisH, gene hisH (XCC1812), UniProt Q8P9P1, EC 4.3.2.10, 3.5.1.2
  5-[(5-phospho-1-deoxy-D-ribulos-1-ylimino)methylamino]-1-(5-phospho-beta-D-ribosyl)imidazole-4-carboxamide + L-glutamine = D-erythro-1-(imidazol-4-yl)glycerol 3-phosphate + 5-amino-1-(5-phospho-beta-D-ribosyl)imidazole-4-carboxamide + L-glutamate + H(+) [RHEA:24793]
  L-glutamine + H2O = L-glutamate + NH4(+) [RHEA:15889]
  Location: Cytoplasm
  Evidence for the pathway: by sequence model
Step 6 of 9: Histidine biosynthesis bifunctional protein HisB, gene hisB (XCC1811), UniProt P58882, EC 3.1.3.15, 4.2.1.19
  D-erythro-1-(imidazol-4-yl)glycerol 3-phosphate = 3-(imidazol-4-yl)-2-oxopropyl phosphate + H2O [RHEA:11040]
  L-histidinol phosphate + H2O = L-histidinol + phosphate [RHEA:14465]
  Cofactors: Mg(2+)
  Location: Cytoplasm
  Evidence for the pathway: by sequence model
Step 7 of 9: Histidinol-phosphate aminotransferase, gene hisC (XCC1810), UniProt P58892, EC 2.6.1.9
  L-histidinol phosphate + 2-oxoglutarate = 3-(imidazol-4-yl)-2-oxopropyl phosphate + L-glutamate [RHEA:23744]
  Cofactors: pyridoxal 5'-phosphate
  Evidence for the pathway: by sequence model
Step 8 of 9: Histidine biosynthesis bifunctional protein HisB, gene hisB (XCC1811), UniProt P58882, EC 3.1.3.15, 4.2.1.19
  D-erythro-1-(imidazol-4-yl)glycerol 3-phosphate = 3-(imidazol-4-yl)-2-oxopropyl phosphate + H2O [RHEA:11040]
  L-histidinol phosphate + H2O = L-histidinol + phosphate [RHEA:14465]
  Cofactors: Mg(2+)
  Location: Cytoplasm
  Evidence for the pathway: by sequence model
Step 9 of 9: Histidinol dehydrogenase, gene hisD (XCC1809), UniProt Q8P9P2, EC 1.1.1.23
  L-histidinol + 2 NAD(+) + H2O = L-histidine + 2 NADH + 3 H(+) [RHEA:20641]
  Cofactors: Zn(2+)
  Function: Catalyzes the sequential NAD-dependent oxidations of L-histidinol to L-histidinaldehyde and then to L-histidine.
  Evidence for the pathway: by sequence model
